Organism: Homo sapiens
Source: CollecTRI2
Regulator class: DNA-binding transcription factor
Content: signed links from curated resources and from text mining of abstracts (ExTRI2); counts in brackets are statements of an increase or a decrease

Activated targets (38):
- CCL2 (C-C motif chemokine ligand 2): ExTRI2, CytReg (2 up, 0 down); PMID 21760952, 18480829, 22347417
- FABP7 (fatty acid binding protein 7): ExTRI2; PMID 12771203
- FAS (Fas cell surface death receptor): ExTRI2; PMID 24052111
- FASN (fatty acid synthase): ExTRI2, Pavlidis2021 (2 up, 1 down); PMID 24052111
- FOSL1 (FOS like 1, AP-1 transcription factor subunit): ExTRI2; PMID 25157139
- FOXO1 (forkhead box O1): ExTRI2; PMID 27815072
- GATA1 (GATA binding protein 1): GEREDB; PMID 12732210
- GNRH1 (gonadotropin releasing hormone 1): ExTRI2; PMID 15138251
- HOXB1 (homeobox B1): ExTRI2, GEREDB (2 up, 0 down); PMID 16166636, 12871956, 10381567
- HOXB2 (homeobox B2): ExTRI2, GEREDB (2 up, 0 down); PMID 17875935, 10654609, 19477923
- IL10 (interleukin 10): ExTRI2, CytReg, GEREDB (4 up, 0 down); PMID 18093541
- IL6 (interleukin 6): ExTRI2; PMID 37569266
- INPPL1 (inositol polyphosphate phosphatase like 1): ExTRI2, Pavlidis2021 (4 up, 0 down); PMID 24052111
- LMNB1 (lamin B1): ExTRI2; PMID 29453404
- MYB (MYB proto-oncogene, transcription factor): ExTRI2; PMID 16847320
- MYBBP1A (MYB binding protein 1a): ExTRI2 (2 up, 0 down); PMID 24216763, 31618597, 18644868
- NR0B2 (nuclear receptor subfamily 0 group B member 2): ExTRI2 (2 up, 0 down); PMID 20864515
- NR5A1 (nuclear receptor subfamily 5 group A member 1): ExTRI2, Pavlidis2021; PMID 16705164
- NTRK2 (neurotrophic receptor tyrosine kinase 2): ExTRI2; PMID 29349576
- PAX6 (paired box 6): ExTRI2 (2 up, 0 down); PMID 20413611, 16847320
- PBX1 (PBX homeobox 1): ExTRI2; PMID 16847320
- PBX2 (PBX homeobox 2): ExTRI2 (6 up, 0 down); PMID 18560600, 16314502, 12871956, 16847320
- PF4 (platelet factor 4): ExTRI2, TRRUST, NTNU Curated (4 up, 0 down); PMID 12732210, 15187018
- PGK2 (phosphoglycerate kinase 2): ExTRI2 (2 up, 0 down); PMID 17875925
- PTPN6 (protein tyrosine phosphatase non-receptor type 6): TRRUST, SIGNOR, DoRothEA_A (4 up, 0 down); PMID 20864515
- REN (renin): ExTRI2, NTNU Curated (4 up, 0 down); PMID 15792957
- RNF6 (ring finger protein 6): ExTRI2, Pavlidis2021 (2 up, 0 down); PMID 26971355
- SF1 (splicing factor 1): ExTRI2; PMID 16705164
- SMAD3 (SMAD family member 3): ExTRI2; PMID 25157139
- SNAI1 (snail family transcriptional repressor 1): ExTRI2; PMID 30604852
- SNAI2 (snail family transcriptional repressor 2): ExTRI2; PMID 30604852
- SST (somatostatin): ExTRI2 (2 up, 0 down); PMID 9933599
- SYP (synaptophysin): ExTRI2, TRRUST, SIGNOR (4 up, 0 down); PMID 20864515
- TEAD4 (TEA domain transcription factor 4): ExTRI2; PMID 37864517
- TNF (tumor necrosis factor): ExTRI2; PMID 37569266
- TP53 (tumor protein p53): ExTRI2 (3 up, 0 down); PMID 20110257, 34679197
- TRIT1 (tRNA isopentenyltransferase 1): ExTRI2 (2 up, 0 down); PMID 36237510
- VIM (vimentin): ExTRI2; PMID 30604852

Repressed targets (8):
- MEIS1 (Meis homeobox 1): ExTRI2, TRRUST (1 up, 2 down); PMID 12732210, 26259236, 16847320
- UGT2B17 (UDP glucuronosyltransferase family 2 member B17): ExTRI2, HTRI; PMID 12065766
- PPARGC1A (PPARG coactivator 1 alpha): ExTRI2 (1 up, 2 down); PMID 24216763, 31618597
- SLC2A4 (solute carrier family 2 member 4): ExTRI2 (0 up, 3 down); PMID 27193720, 29069751, 26453063
- CASP9 (caspase 9): ExTRI2; PMID 34679197
- CASP3 (caspase 3): ExTRI2; PMID 34679197
- GCG (glucagon): ExTRI2; PMID 10869353
- PAX3 (paired box 3): ExTRI2, GEREDB (0 up, 2 down); PMID 16179863

Targets with no sign in the literature, given a positive sign by the database's default rules (9):
- ALDH1A2 (aldehyde dehydrogenase 1 family member A2): GEREDB; PMID 20423710
- BCL2L1 (BCL2 like 1): ExTRI2, GEREDB; PMID 19103748, 34679197, 20110257
- CEBPB (CCAAT enhancer binding protein beta): ExTRI2; PMID 29138456
- FSHB (follicle stimulating hormone subunit beta): ExTRI2; PMID 14764653
- HOXB4 (homeobox B4): ExTRI2; PMID 19365557
- INS (insulin): ExTRI2; PMID 20864515
- NDUFS2 (NADH:ubiquinone oxidoreductase core subunit S2): ExTRI2; PMID 24216763
- PLAU (plasminogen activator, urokinase): ExTRI2; PMID 9482739
- SP2 (Sp2 transcription factor): ExTRI2; PMID 30337366

Regulator: PKNOX1 (PBX/knotted 1 homeobox 1)
